Organism: Histophilus somni (strain 129Pt) (Haemophilus somnus)

Member: Bifunctional protein FolD, gene folD (HS_1221), UniProt Q0I3S5, EC 1.5.1.5, 3.5.4.9
  (6R)-5,10-methylene-5,6,7,8-tetrahydrofolate + NADP(+) = (6R)-5,10-methenyltetrahydrofolate + NADPH [RHEA:22812]
  (6R)-5,10-methenyltetrahydrofolate + H2O = (6R)-10-formyltetrahydrofolate + H(+) [RHEA:23700]
  Evidence for the pathway: by sequence model
Member: Serine hydroxymethyltransferase, gene glyA (HS_1627), UniProt Q0I555, EC 2.1.2.1
  (6R)-5,10-methylene-5,6,7,8-tetrahydrofolate + glycine + H2O = (6S)-5,6,7,8-tetrahydrofolate + L-serine [RHEA:15481]
  Cofactors: pyridoxal 5'-phosphate
  Location: Cytoplasm
  Function: Catalyzes the reversible interconversion of serine and glycine with tetrahydrofolate (THF) serving as the one-carbon carrier. This reaction serves as the major source of one-carbon groups required for the biosynthesis of purines, thymidylate, methionine, and other important biomolecules. Also exhibits THF-independent aldolase activity toward beta-hydroxyamino acids, producing glycine and aldehydes, via a retro-aldol mechanism.
  Evidence for the pathway: by sequence model

Pathway: tetrahydrofolate interconversion (one-carbon metabolism) in Histophilus somni (strain 129Pt) (Haemophilus somnus).
